LINC03009 (Homo sapiens): relations recorded in Comparative Toxicogenomics Database

LINC03009 is affected by 2-palmitoylglycerol [PMID 37199045].